Curated chemical-gene interactions, Comparative Toxicogenomics Database
Organism: Torpedo marmorata

The compound affects the activity of protein:
- ACHE (PMID 3075)

Interactions in context:
- ACHE protein results in increased hydrolysis of the compound (PMID 3075)

Compound: propionylthiocholine (MeSH C009063)
